Pathway figure: Toll-like Receptor (TLR) Signaling Pathways
Paper: Genetic variation in TLR or NFkappaB pathways and the risk of breast cancer: a case-control study. Alexa J Resler, et al. BMC Cancer. 2013;13:219-219. PMC3651307, F1
Automatic matches of the figure's words to Homo sapiens gene names (unchecked): TLR1, TLR2, TLR6, TLR7, TLR4, TLR8, TLR9, TLR5, TOLLIP, TIRAP, MYD88, TLR3, IRAK4, TICAM2, IRAK1, TICAM1, TRAF6, TRAF3, IKBKE, IRF3, IRF7

Caption: Toll-like Receptor (TLR) Signaling Pathways. Classical TLR signaling pathways that result in NFκB activation are either MyD88-dependent (A) or MyD88-independent (B). In MyD88-dependent pathways TLR signaling occurs through the IRAK4/ IRAK1 complex, while in MyD88-independent pathways TLRs signal through TICAM1. TRAF6 then signals to the IKK complex through MAP3K7, which finally leads to NFκB activation. MyD88-independent signaling pathways can also result in the activation of IRF3 or IRF7. Genes assayed by this study are bolded and italicized. This figure was adapted from the KEGG “Toll-like receptor signaling pathway” (http://www.genome.jp/kegg/pathway/hsa/hsa04620.html).
